MNXR164180: reaction in the MetaNetX namespace

Reaction: 2 a reduced ferredoxin [iron-sulfur] cluster + 2 H(+) + 2 2,4-dibromophenol + O2 = 2 an oxidized ferredoxin [iron-sulfur] cluster + 2,6-dibromo-4-(2,4-dibromophenoxy)phenol + 2 H2O
Mass and charge balanced.
EC numbers: 1.14.19.M18

The same reaction in each source database:
- MetaCyc RXN-19064: 2 2,4-dibromophenol + dioxygen + 2 a reduced ferredoxin [iron-sulfur] cluster + 2 H+ => 2,6-dibromo-4-(2,4-dibromophenoxy)phenol + 2 H2O + 2 an oxidized ferredoxin [iron-sulfur] cluster
